TFG-TRAF3 complex
Homo sapiens, CORUM

Following sensing of viral RNA TRAF3 is recruited to TFG.

Functions: endoplasmic reticulum to Golgi vesicle-mediated transport; vesicle-mediated transport; innate immune response; defense response to virus
Cell line: HEK293T cells; HeLa cells
Purification: anti tag coimmunoprecipitation; confocal microscopy
Reference: PMID 33411856

Subunits (2):
- TFG (trafficking from ER to golgi regulator): Protein TFG
- TRAF3 (TNF receptor associated factor 3): TNF receptor-associated factor 3
